palmidrol
organism not stated, Comparative Toxicogenomics Database, MeSH C005958

Interactions in context:
- FAAH protein results in increased hydrolysis of palmidrol (PMID 21830831)
- palmidrol binds to and results in increased activity of PPARA protein (PMID 19403796)
